Pathway figure: Proposed signaling pathway of this study
Paper: Lnc-THOR silencing inhibits human glioma cell survival by activating MAGEA6-AMPK signaling. Jun Xue, et al. Cell Death Dis. 2019 Nov;10(11):866. PMC6856358, F8
Text mining of the figure suggests these Homo sapiens genes: IGF2BP1, MAGEA6, GLI1, MYC, IGF2, MTOR, EGFR

Caption: The proposed signaling pathway of this study
